Text mining of the figure suggests these Homo sapiens genes: ADM, YME1L1, NLRP3, TLR4, IL1A, IL1B, STS, PYCARD, IL18, GTF2H1, SQSTM1, KHDRBS1, NUP62, DCTN4, BECN1

Caption: Pollutants affect the body through neuroinflammatory factors. (a) Two-step activation of NLRP3 inflammasome at the molecular level. Reprinted with permission from Ref. [41]. Copyright 2024 Springer Nature. (b) Schematic diagram of the proposed signaling pathway involving microglia in methylmercury-induced inflammation and autophagy. Reprinted with permission from Ref. [11]. Copyright 2024 Elsevier
Paper: High-Resolution Tracking of Aging-Related Small Molecules: Bridging Pollutant Exposure, Brain Aging Mechanisms, and Detection Innovations. Keying Yu, et al. Biosensors (Basel). 2025 Apr;15(4). PMC12024821, F4
Pathway figure: Pollutants affect the body through neuroinflammatory factors
